Organism: Mus musculus
Source: CORUM
Cell line: pre B cell lines, HEK293 cells
Purification: coimmunoprecipitation; molecular sieving
Reference: PMID 20865800

Subunits (3):
- Hsp90b1 (heat shock protein 90, beta (Grp94), member 1): Endoplasmin
- Cnpy3 (canopy FGF signaling regulator 3): Protein canopy homolog 3
- Tlr9 (toll-like receptor 9): Toll-like receptor 9

Complex: Tlr9-Hsp90b1-Cnpy3 complex
The authors conclude that Cnpy3 is the elusive Tlr-specific cochaperone of gp96 (Hsp90b1). Cnpy3 facilitates gp96 to chaperone TLR9.
Synonyms: Tlr9-gp96-Cnpy3 complex
Functions: chaperone mediated protein folding requiring cofactor; endoplasmic reticulum
